digitoxigenin didigitoxoside (cpd45648) in ModelSEED biochemistry

formula C35H54O10, charge 0, mass 634.806; SMILES C[C@H]1O[C@@H](O[C@H]2[C@@H](O)C[C@H](O[C@H]3CC[C@@]4(C)[C@H](CC[C@@H]5[C@@H]4CC[C@]4(C)[C@@H](C6=CC(=O)OC6)CC[C@]54O)C3)O[C@@H]2C)C[C@H](O)[C@@H]1O; InChIKey CERUVRSAHAFOLZ-IQVVVBTISA-N

MetaCyc CPD-22619

Formed in:
- evatromonoside + UDP-alpha-D-digitoxose <=> UDP + H+ + digitoxigenin didigitoxoside (rxn60495)
Consumed in:
- digitoxigenin didigitoxoside + UDP-alpha-D-digitoxose <=> UDP + H+ + Digitoxin (rxn57081)